Lrrtm2
Organism: Mus musculus
Protein name: Leucine-rich repeat transmembrane neuronal protein 2

Receptors in cell-cell communication lists:
Nrxn1 (Neurexin-1): listed by ConnectomeDB2025; PMID 20064387, 20064388, 20519524, 21424692, 30262834
Nrxn2 (Neurexin-2): listed by ConnectomeDB2025; inferred from the human pair; PMID 20519524, 21424692
Nrxn3 (Neurexin-3): listed by ConnectomeDB2025; inferred from the human pair; PMID 20519524